RBSN: pathway-derived functional interactions
Reactome functional interaction network. Organism: Homo sapiens.

RBSN acts on [activation] PIK3C3, PIK3R4, TLR9.
RBSN is functionally linked, without direction, to [same complex, shared input] EHD1, EHD2, EHD3, RAB5A, VPS45.